STAP1
Type: protein
Organism: Homo sapiens
Identifier: Q9ULZ2
Protein name: Signal-transducing adaptor protein 1

Curated causal relations that act on it:
- KIT (Mast/stem cell growth factor receptor Kit) up-regulates the activity of STAP1 by phosphorylation.
  Evidence (PMID 10679268; Homo sapiens, HEK-293 cell): STAP-1 was tyrosine-phosphorylated by activated c-kit. An in vitro binding assay suggested that the STAP-1 SH2 domain interacted with several tyrosine-phosphorylated proteins including c-kit and STAT5. These suggest that STAP-1 functions as an adaptor molecule downstream of c-kit in hematopoietic stem cells.
- PTK2B (Protein-tyrosine kinase 2-beta) up-regulates the activity of STAP1 by phosphorylation.
  Evidence (PMID 10518561; Homo sapiens, HEK-293 cell): In 293 cells expressing recombinant BRDG1 and various PTKs, Tec and Pyk2, but not Btk, Bmx, Lyn, Syk, or c-Abl, induced marked phosphorylation of BRDG1 on tyrosine residues. BRDG1 was also phosphorylated by Tec directly in vitro. Furthermore, BRDG1 was shown to participate in a positive feedback loop by increasing the activity of Tec. BRDG1 thus appears to function as a docking protein acting downstream of Tec in BCR signaling.
- TEC (Tyrosine-protein kinase Tec) up-regulates the activity of STAP1 by phosphorylation.
  Evidence (PMID 10518561; Homo sapiens, HEK-293 cell): In 293 cells expressing recombinant BRDG1 and various PTKs, Tec and Pyk2, but not Btk, Bmx, Lyn, Syk, or c-Abl, induced marked phosphorylation of BRDG1 on tyrosine residues. BRDG1 was also phosphorylated by Tec directly in vitro. Efficient phosphorylation of BRDG1 by Tec required the PH and SH2 domains as well as the kinase domain of the latter. Furthermore, BRDG1 was shown to participate in a positive feedback loop by increasing the activity of Tec. BRDG1 transcripts are abundant in the human B cell line Ramos, and the endogenous protein underwent tyrosine phosphorylation in response to BCR stimulation. BRDG1 thus appears to function as a docking protein acting downstream of Tec in BCR signaling.